Organism: Escherichia coli K-12 MG1655
Source: RegulonDB 14.5
Regulator type: transcription factor
Targets: 86 genes (2 activated, 84 repressed, 0 both)
Site symmetry: inverted-repeat
Sequences: binding site in capitals, flanks in lower case

Regulated transcription units and genes:
- fliAZY (promoter fliAp1, sigma70): fliA, RNA polymerase sigma factor FliA; fliZ, DNA-binding transcriptional regulator FliZ; tcyJ, cystine ABC transporter periplasmic binding protein
    repressor, site aatcatgccgATAACTCATATaacgcagggc at 7.0 from the transcription start; strong evidence (a person inferred or reviewed a computer inference of sequence function based on similarity to a consensus sequence.; site mutation; gene expression analysis). PMID 19656291
    repressor, site ctacaagttgAATTGCAATTTattgaatttg at -207.0 from the transcription start; weak evidence (a person inferred or reviewed a computer inference of sequence function based on similarity to a consensus sequence.; gene expression analysis). PMID 19656291
- hycABCDEFGHI (promoter hycAp, sigma54): hycA, regulator of the transcriptional regulator FhlA; hycB, hydrogenase 3 [Fe-S] protein HycB; hycC, hydrogenase 3 membrane subunit HycC; hycD, hydrogenase 3 membrane subunit HycD; hycE, hydrogenase 3 large subunit; hycF, hydrogenase 3 [Fe-S] protein HycF; hycG, hydrogenase 3 [Fe-S] protein HycG; hycH, formate hydrogenlyase assembly protein; hycI, hydrogenase 3 maturation protease
    repressor, site cacggcgacgAAATTCATCTTtagcttaaaa at -70.0 from the transcription start; weak evidence (a person inferred or reviewed a computer inference of sequence function based on similarity to a consensus sequence.; gene expression analysis). PMID 19656291
- feaR (promoter feaRp2, sigma70): feaR, DNA-binding transcriptional activator FeaR
    repressor, site tgcaacaataAAAATACATTTcacagagcga at 2.0 from the transcription start; weak evidence (a person inferred or reviewed a computer inference of sequence function based on similarity to a consensus sequence.; gene expression analysis). PMID 19656291
- hmp (promoter hmpp, sigma38): hmp, nitric oxide dioxygenase
    repressor, site aaaacaccaaAGAACCATTTAcattgcaggg at -38.0 from the transcription start; weak evidence (a person inferred or reviewed a computer inference of sequence function based on similarity to a consensus sequence.; gene expression analysis; high-throughput dna affinity purification (dap) sequencing). PMID 19656291, 34824476
    repressor, site tacatcaattAAGATGCAAAAaaaggaagac at 20.0 from the transcription start; weak evidence (a person inferred or reviewed a computer inference of sequence function based on similarity to a consensus sequence.; gene expression analysis; high-throughput dna affinity purification (dap) sequencing). PMID 19656291, 34824476
    repressor, site tttttataagATGCATTTGAGATACATCAattaagatgc at 2.0 from the transcription start; weak evidence (automated inference based on similarity to consensus sequences; gene expression analysis; high-throughput dna affinity purification (dap) sequencing). PMID 16428390, 34824476
- nrfABCDEFG (promoter nrfAp, sigma70): nrfA, cytochrome c552 nitrite reductase; nrfB, periplasmic nitrite reductase penta-heme c-type cytochrome; nrfC, putative menaquinol-cytochrome c reductase 4Fe-4S subunit; nrfD, putative menaquinol-cytochrome c reductase subunit NrfD; nrfE, putative cytochrome c-type biogenesis protein NrfE; nrfF, putative formate-dependent nitrite reductase complex subunit NrfF; nrfG, putative formate-dependent nitrite reductase complex subunit NrfG
    repressor, site taactctaaaGTGGTATTTTACATGCACTtacaattgat at -63.0 from the transcription start; confirmed evidence (a person inferred or reviewed a computer inference of sequence function based on similarity to a consensus sequence.; binding of cellular extracts; site mutation; gene expression analysis). PMID 19656291, 20472787
    repressor, site ttctttgaggAACATGCAGTTatgcatgctg at -121.0 from the transcription start; weak evidence (a person inferred or reviewed a computer inference of sequence function based on similarity to a consensus sequence.; gene expression analysis). PMID 17449618, 19656291
- aceEF (promoter aceEp1, sigma70): aceE, pyruvate dehydrogenase E1 component; aceF, pyruvate dehydrogenase E2 subunit
    repressor, site aattatccagAAGATGTTGTAaatcaagcgc at -81.0 from the transcription start; weak evidence (a person inferred or reviewed a computer inference of sequence function based on similarity to a consensus sequence.; gene expression analysis). PMID 19656291
- hypABCDE-fhlA (promoter hypAp, sigma54): hypA, hydrogenase 3 Ni(2+) incorporation protein HypA; hypB, hydrogenase isoenzymes Ni(2+) incorporation protein HypB; hypC, hydrogenase maturation factor HypC; hypD, Fe-(CN)2CO cofactor assembly scaffold protein HypD; hypE, carbamoyl dehydratase HypE; fhlA, DNA-binding transcriptional activator FhlA
    repressor, site ttttaagctaAAGATGAATTTcgtcgccgtg at -96.0 from the transcription start; weak evidence (a person inferred or reviewed a computer inference of sequence function based on similarity to a consensus sequence.; gene expression analysis). PMID 19656291
- cdd (promoter cddp, sigma70): cdd, cytidine/deoxycytidine deaminase
    repressor, site gttatcccatTACATGATTATgaggcaacgc at 9.0 from the transcription start; weak evidence (a person inferred or reviewed a computer inference of sequence function based on similarity to a consensus sequence.; gene expression analysis). PMID 19656291
- norR (promoter norRp): norR, DNA-binding transcriptional dual regulator NorR
    repressor, site cagtgaggcaAAGATGAGTTTttccgttgat at 21.0 from the transcription start; weak evidence (a person inferred or reviewed a computer inference of sequence function based on similarity to a consensus sequence.; gene expression analysis). PMID 19656291
- ndh (promoter ndhp, sigma70): ndh, NADH:quinone oxidoreductase II
    repressor, site ctcaatagcgAAGAACATTTTcattgctgta at 6.0 from the transcription start; weak evidence (a person inferred or reviewed a computer inference of sequence function based on similarity to a consensus sequence.; gene expression analysis). PMID 19656291
- ygbA (promoter ygbAp): ygbA, protein YgbA
    repressor, site gatgtaatatAAATACATCTTaatgaggtgg at -1.0 from the transcription start; weak evidence (a person inferred or reviewed a computer inference of sequence function based on similarity to a consensus sequence.; gene expression analysis). PMID 19656291
    repressor, site ggttccgggaAAGATGCTGTTttgcagcttt at -118.0 from the transcription start; weak evidence (a person inferred or reviewed a computer inference of sequence function based on similarity to a consensus sequence.; gene expression analysis). PMID 19656291
    repressor, site ttaagattaaGATGTAATATAAATACATCttaatgaggt at -7.0 from the transcription start; weak evidence (automated inference based on similarity to consensus sequences; a person inferred or reviewed a computer inference of sequence function based on similarity to a consensus sequence.; gene expression analysis). PMID 16428390, 19656291
- sodB (promoter sodBp, sigma70): sodB, superoxide dismutase (Fe)
    repressor, site gcaacagggtAAGTTCATCTTttgtctcacc at -37.0 from the transcription start; weak evidence (automated inference based on similarity to consensus sequences; gene expression analysis). PMID 19656291
- tehAB (promoter tehAp): tehA, tellurite resistance protein; tehB, tellurite methyltransferase
    repressor, site taaattaaacAAAATGAGTAAgaagatgcag at 28.0 from the transcription start; weak evidence (a person inferred or reviewed a computer inference of sequence function based on similarity to a consensus sequence.; gene expression analysis). PMID 19656291
    repressor, site aattccataaAATGCATTTCAAATATACTttataaatta at -1.0 from the transcription start; weak evidence (automated inference based on similarity to consensus sequences; a person inferred or reviewed a computer inference of sequence function based on similarity to a consensus sequence.; gene expression analysis). PMID 16428390, 19656291
- sufABCDSE (promoter sufAp, sigma70): sufA, iron-sulfur cluster insertion protein SufA; sufB, Fe-S cluster scaffold complex subunit SufB; sufC, Fe-S cluster scaffold complex subunit SufC; sufD, Fe-S cluster scaffold complex subunit SufD; sufS, L-cysteine desulfurase; sufE, sulfur carrier protein SufE
    repressor, site aaagcaggcaAAAAGCATGTTttacggtaaa at -68.0 from the transcription start; weak evidence (a person inferred or reviewed a computer inference of sequence function based on similarity to a consensus sequence.; gene expression analysis). PMID 19656291, 26239124
    repressor, site cattatcactAACATGCTGTTatacgctgaa at -6.0 from the transcription start; weak evidence (a person inferred or reviewed a computer inference of sequence function based on similarity to a consensus sequence.; gene expression analysis). PMID 19656291, 26239124
- yibD (promoter yibDp1, sigma70): waaH, UDP-glucuronate:LPS(HepIII) glycosyltransferase
    repressor, site taatctgttaAATATGTAAAAtcctgtcagt at -115.0 from the transcription start; weak evidence (a person inferred or reviewed a computer inference of sequence function based on similarity to a consensus sequence.; gene expression analysis). PMID 19656291
- dsdC (promoter dsdCp, sigma70): dsdC, DNA-binding transcriptional dual regulator DsdC
    repressor, site tcaatggagtGATTTACATCTaaaaatgaag at 14.0 from the transcription start; weak evidence (a person inferred or reviewed a computer inference of sequence function based on similarity to a consensus sequence.; gene expression analysis). PMID 19656291
- lrp (promoter lrpp, sigma70): lrp, DNA-binding transcriptional dual regulator Lrp
    repressor, site catgcatgtaAATACCATGTTtaccgtgcta at 52.0 from the transcription start; weak evidence (a person inferred or reviewed a computer inference of sequence function based on similarity to a consensus sequence.; gene expression analysis). PMID 19656291
- fliAZY (promoter fliAp2, sigma28): fliA, RNA polymerase sigma factor FliA; fliZ, DNA-binding transcriptional regulator FliZ; tcyJ, cystine ABC transporter periplasmic binding protein
    repressor, site aatcatgccgATAACTCATATaacgcagggc at -5.0 from the transcription start; weak evidence (a person inferred or reviewed a computer inference of sequence function based on similarity to a consensus sequence.; gene expression analysis). PMID 19656291
    repressor, site ctacaagttgAATTGCAATTTattgaatttg at -218.0 from the transcription start; weak evidence (a person inferred or reviewed a computer inference of sequence function based on similarity to a consensus sequence.; gene expression analysis). PMID 19656291
- thrS-infC-rpmI-rplT-pheMST-ihfA (promoter thrSp): thrS, threonine—tRNA ligase; infC, translation initiation factor IF-3; rpmI, 50S ribosomal subunit protein L35; rplT, 50S ribosomal subunit protein L20; pheM, pheST-ihfA operon leader peptide; pheS, phenylalanine—tRNA ligase; pheT, phenylalanine—tRNA ligase subunit β; ihfA, integration host factor subunit α
    repressor, site atttgttggcTAGATGGTTTCgcaatgaact at 80.0 from the transcription start; weak evidence (a person inferred or reviewed a computer inference of sequence function based on similarity to a consensus sequence.; gene expression analysis). PMID 19656291
- tsgA (promoter tsgAp): tsgA, putative transporter TsgA
    repressor, site atcacctcttAAAATGCAATTtagcaaccga at -64.0 from the transcription start; weak evidence (a person inferred or reviewed a computer inference of sequence function based on similarity to a consensus sequence.; gene expression analysis). PMID 19656291
- bamE (promoter bamEp, sigma24): bamE, outer membrane protein assembly factor BamE
    repressor, site gtctattatcATCGGCATATTacagatgagc at 67.0 from the transcription start; weak evidence (a person inferred or reviewed a computer inference of sequence function based on similarity to a consensus sequence.; gene expression analysis). PMID 19656291
- grxD (promoter grxD, sigma70): grxD, glutaredoxin 4
    repressor, site aagcgtgatgAAAATGTTATTttccgatgcc at -13.0 from the transcription start; weak evidence (a person inferred or reviewed a computer inference of sequence function based on similarity to a consensus sequence.; gene expression analysis). PMID 19656291
- mepH (promoter mepHp, sigma70): mepH, peptidoglycan endopeptidase/peptidoglycan L,D-carboxypeptidase MepH
    repressor, site tagctttcacTGCTGCATTTTtttgcgctcg at -61.0 from the transcription start; weak evidence (a person inferred or reviewed a computer inference of sequence function based on similarity to a consensus sequence.; gene expression analysis). PMID 19656291
- ydbD (promoter ydbDp, sigma38): ydbD, DUF2773 domain-containing protein YdbD
    repressor, site acaaaagggaAAGATGCATTTcccttttttt at 39.0 from the transcription start; weak evidence (a person inferred or reviewed a computer inference of sequence function based on similarity to a consensus sequence.; gene expression analysis). PMID 19656291
- bdcA (promoter bdcAp, sigma70): bdcA, c-di-GMP-binding biofilm dispersal mediator protein
    repressor, site aacagttttgTAATGCATGTTacataataaa at -18.0 from the transcription start; weak evidence (a person inferred or reviewed a computer inference of sequence function based on similarity to a consensus sequence.; gene expression analysis). PMID 19656291
- yeaE: yeaE, methylglyoxal reductase YeaE
    repressor, site caaattctgaTAATGCATCTTtccagggcat at -84.0 from the first gene; weak evidence (a person inferred or reviewed a computer inference of sequence function based on similarity to a consensus sequence.; gene expression analysis). PMID 19656291
- pgpC-tadA (promoter pgpCp, sigma32): pgpC, phosphatidylglycerophosphatase C; tadA, tRNA adenosine34 deaminase
    repressor, site ttttttgactTAGATGGAACAttgcatcagc at 131.0 from the transcription start; weak evidence (a person inferred or reviewed a computer inference of sequence function based on similarity to a consensus sequence.; gene expression analysis). PMID 19656291
- dkgB (promoter dkgBp, sigma38): dkgB, methylglyoxal reductase DkgB
    repressor, site cgcaaaaatcCTCTGCATTTTacgctctttt at -11.0 from the transcription start; weak evidence (a person inferred or reviewed a computer inference of sequence function based on similarity to a consensus sequence.; gene expression analysis). PMID 19656291
    repressor, site tagcattaaaAGAGGCATATTatggctatcc at 64.0 from the transcription start; weak evidence (a person inferred or reviewed a computer inference of sequence function based on similarity to a consensus sequence.; gene expression analysis). PMID 19656291
- wecA-wzzE-wecBC-rffGHC-wecE-wzxE-wecF-wzyE-rffM (promoter rfep, sigma70): wecA, UDP-N-acetylglucosamine—undecaprenyl-phosphate N-acetylglucosaminephosphotransferase; wzzE, enterobacterial common antigen polysaccharide co-polymerase; wecB, UDP-N-acetylglucosamine 2-epimerase; wecC, UDP-N-acetyl-D-mannosamine dehydrogenase; rffG, dTDP-glucose 4,6-dehydratase 2; rffH, glucose-1-phosphate thymidylyltransferase 2; rffC, dTDP-4-amino-4,6-dideoxy-D-galactose acyltransferase; wecE, dTDP-4-dehydro-6-deoxy-D-glucose transaminase; wzxE, lipid IIIECA flippase; wecF, TDP-N-acetylfucosamine:lipid II N-acetylfucosaminyltransferase; wzyE, enterobacterial common antigen polymerase; rffM, UDP-N-acetyl-D-mannosaminuronic acid transferase
    repressor, site catgttatgcAATTTGCATATcaaatggtta at -1.0 from the transcription start; weak evidence (a person inferred or reviewed a computer inference of sequence function based on similarity to a consensus sequence.; gene expression analysis). PMID 19656291
- mhpT (promoter mhpTp, sigma32): mhpT, 3-hydroxyphenylpropionate/3-hydroxycinnamate:H+ symporter
    repressor, site actgccgagaACGTGCATTTTgtatgcccat at -484.0 from the transcription start; weak evidence (a person inferred or reviewed a computer inference of sequence function based on similarity to a consensus sequence.; gene expression analysis). PMID 19656291
- aceEF (promoter aceEp2, sigma38): aceE, pyruvate dehydrogenase E1 component; aceF, pyruvate dehydrogenase E2 subunit
    repressor, site aattatccagAAGATGTTGTAaatcaagcgc at -81.0 from the transcription start; weak evidence (a person inferred or reviewed a computer inference of sequence function based on similarity to a consensus sequence.; gene expression analysis). PMID 19656291
- moeAB (promoter moeAp, sigma70): moeA, molybdopterin molybdotransferase; moeB, molybdopterin synthase adenylyltransferase
    activator; weak evidence (a person inferred or reviewed a computer inference of sequence function based on similarity to a consensus sequence.; gene expression analysis). PMID 33136147
- ytfE (promoter ytfEp): ytfE, [Fe-S] cluster repair protein YtfE
    repressor, site ttgccttaaaGATGCATTTAAAATACATCttatcttatt at -12.0 from the transcription start; strong evidence (automated inference based on similarity to consensus sequences; site mutation; a person inferred or reviewed a computer inference of sequence function based on similarity to a consensus sequence.; gene expression analysis; high-throughput dna affinity purification (dap) sequencing). PMID 16428390, 17449618, 19656291, 34824476
- hcp-hcr-poxB (promoter hcpp1): hcp, protein S-nitrosylase; hcr, NADH oxidoreductase; poxB, pyruvate oxidase
    repressor, site taaccttaaaCATGTATATTAAATATAACtttaaaaggt at 6.0 from the transcription start; confirmed evidence (a person inferred or reviewed a computer inference of sequence function based on similarity to a consensus sequence.; binding of cellular extracts; site mutation; gene expression analysis; high-throughput dna affinity purification (dap) sequencing). PMID 17449618, 19656291, 20533909, 34824476
- yeaR-yoaG (promoter yeaRp, sigma70): yeaR, DUF1971 domain-containing protein YeaR; yoaG, DUF1869 domain-containing protein YoaG
    repressor, site taaccaataaATGGTATTTAAAATGCAAAttatcaggcg at -32.0 from the transcription start; weak evidence (automated inference based on similarity to consensus sequences; gene expression analysis). PMID 17720788
- rybB (promoter rybBp, sigma24): rybB, small regulatory RNA RybB
    repressor; weak evidence (gene expression analysis). PMID 17416652
- feaB (promoter feaBp1, sigma70): feaB, phenylacetaldehyde dehydrogenase
    repressor, site tcgctctgtgAAATGTATTTTtattgttgca at -184.0 from the transcription start; weak evidence (a person inferred or reviewed a computer inference of sequence function based on similarity to a consensus sequence.; gene expression analysis). PMID 18658270, 19656291

Regulon: NsrR regulon
NsrR, the "nitrite-sensitive repressor" [], regulates genes involved in cell protection against nitric oxide (NO) . A microarray analysis showed that this protein regulates directly or indirectly at least 30 genes, some of which are involved in protection against reactive nitrogen species that can be generated by NO . A ChIP-chip analysis (chromatin immunoprecipitation and microarray analysis) revealed that NsrR regulates, in addition, genes involved in motility and/or biofilm development . NsrR also appears to regulate σE-dependent genes in an RseA-independent manner . NsrR belongs to the Rrf2 family [], which includes among others the [2Fe-2S]-containing transcription factor IscR and the iron regulator RirA .
Encoded by: nsrR
Also called: YjeB; NsrR
Active forms: DNA-binding transcriptional dual regulator NsrR
Inactive forms: NsrR-nitric oxide
Effectors that inactivate it: nitric oxide
